Galactose
Sus scrofa, Comparative Toxicogenomics Database, MeSH D005690

Effects on cell and tissue processes:
- [bisphenol A affects galactose metabolic process] which results in increased abundance of Galactose, in Endometrium, Cells, Cultured, Organoids (PMID 38848930)
- [Melatonin affects galactose metabolic process] which results in decreased abundance of Galactose, in Endometrium, Cells, Cultured, Organoids (PMID 38848930)
- [Resveratrol affects galactose metabolic process] which results in decreased abundance of Galactose, in Endometrium, Cells, Cultured, Organoids (PMID 38848930)
